# bacteriochlorophyll c synthase
KEGG ortholog K13605
Symbol: bchK
EC: 2.5.1.-

Reactions catalysed
- Bacteriochlorophyllide c + trans,trans-Farnesyl diphosphate <=> Bacteriochlorophyll c + Diphosphate (R09064)
- Bacteriochlorophyllide d + trans,trans-Farnesyl diphosphate <=> Bacteriochlorophyll d + Diphosphate (R09065)

Pathways
- Porphyrin metabolism (map00860)
- Biosynthesis of secondary metabolites (map01110)

Functional classification
- KEGG Orthology (KO) > Brite Hierarchies > Protein families: metabolism > Prenyltransferases
- Prenyltransferases > Compound prenylation > Chlorophyllide prenyltransferase

References
- Frigaard NU et al. Chlorobium tepidum mutant lacking bacteriochlorophyll c made by inactivation of the bchK gene, encoding bacteriochlorophyll c synthase. J Bacteriol 184:3368-76 (2002) doi:10.1128/JB.184.12.3368-3376.2002
